superpathway of pterocarpan biosynthesis (via formononetin)

Source: MetaCyc pathway diagram

Processes:
1. 2,4',7-trihydroxyisoflavanone => daidzein + H2O
   catalysed by: 2-hydroxyisoflavanone dehydratase; 2-hydroxyisoflavanone dehydratase (inhibited by (R,R)-2,3-butanediol, p-chloromercuriphenylsulfonate)
2. daidzein + SAM => SAH + H+ + formononetin
   catalysed by: isoflavone-4'-O-methyltransferase [cytoplasm] (needs or is activated by p-chloromercuribenzoate [cytoplasm]) (inhibited by SAH [cytoplasm])
3. SAM + 2,4',7-trihydroxyisoflavanone => SAH + H+ + (2R,3S)-2,7-dihydroxy-4'-methoxyisoflavanone
   catalysed by: 2,7,4'-trihydroxyisoflavanone-4'-O-methyltransferase
4. (2R,3S)-2,7-dihydroxy-4'-methoxyisoflavanone => H2O + formononetin
   catalysed by: 2,7,5-trihydroxy-4'-methoxyisoflavanone dehydratase [multifunctional]
5. NADPH + O2 + H+ + formononetin => NADP+ + H2O + calycosin
   catalysed by: isoflavone 3'-hydroxylase; isoflavone 3'-hydroxylase (inhibited by juglone, BAS 110, tetcyclacis); isoflavone 3'-hydroxylase [nuclear envelope lumen]
6. NADPH + O2 + H+ + calycosin => 2 H2O + NADP+ + pseudobaptigenin
   catalysed by: CYP(X) (inhibited by ketoconazole, plumbagin, juglone)
7. O2 + NADPH + pseudobaptigenin + H+ => NADP+ + H2O + 2'-hydroxypseudobaptigenin
   catalysed by: isoflavone 2'-hydroxylase; isoflavone 2'-hydroxylase [nuclear envelope lumen]
8. H+ + NADPH + 2'-hydroxypseudobaptigenin => NADP+ + (3R)-sophorol
   catalysed by: isoflavone reductase
9. NADPH + H+ + (3R)-sophorol => NADP+ + (3R,4R)-3-(6-hydroxy-1,3-benzodioxol-5-yl)-3,4-dihydro-2H-chromene-4,7-diol
   catalysed by: pterocarpan synthase; (-)-sophorol reductase
10. (3R,4R)-3-(6-hydroxy-1,3-benzodioxol-5-yl)-3,4-dihydro-2H-chromene-4,7-diol => (-)-maackiain + H2O
   catalysed by: cis-(-)-7,2'-dihydroxy-4',5'-methylenedioxyisoflavanol dehydratase
11. (-)-maackiain => (+)-maackiain
12. H+ + (+)-maackiain + NADPH + O2 => (+)-6a-hydroxymaackiain + NADP+ + H2O
   catalysed by: pterocarpan 6a-hydroxylase
13. (3R,4R)-7,2,4,2'-tetrahydroxy-4',5'-methylenedioxyisoflav-3-ene => H2O + (+)-6a-hydroxymaackiain
14. SAM + (+)-6a-hydroxymaackiain => SAH + H+ + (+)-pisatin
   catalysed by: 6a-hydroxymaackiain-3-O-methyltransferase
15. (3R,4R)-3-(6-hydroxy-1,3-benzodioxol-5-yl)-3,4-dihydro-2H-chromene-4,7-diol => 7,2'-dihydroxy-4',5'-methylenedioxyisoflav-3-ene + H2O
   catalysed by: isoflavene synthase
16. O2 + NADPH + H+ + formononetin => 2-hydroxyformononetin + H2O + NADP+
   catalysed by: isoflavone 2'-hydroxylase [nuclear envelope lumen]; isoflavone 2'-hydroxylase
17. NADPH + 2-hydroxyformononetin + H+ => NADP+ + (3R)-vestitone
   catalysed by: isoflavone reductase
18. NADPH + H+ + (3R)-vestitone => NADP+ + (3R,4R)-7,2'-dihydroxy-4'-methoxyisoflavanol
   catalysed by: vestitone reductase (inhibited by (3R)-vestitone); pterocarpan synthase
19. (3R,4R)-7,2'-dihydroxy-4'-methoxyisoflavanol => (-)-medicarpin + H2O
   catalysed by: pterocarpan synthase; 7,2'-dihydroxy-4'-methoxy-isoflavanol dehydratase

Identifier: PWY-2229
